Drug group: Balapiravir
KEGG drug group DG03150

[Members]
  D09582  Balapiravir (USAN/INN)
  D09583  Balapiravir hydrochloride (USAN)
